modulation, Extracellular Matrix Composition leads to Increase, Liver fibrosis
Key event relationship 3757, AOP-Wiki
Upstream event: modulation, Extracellular Matrix Composition
Downstream event: Increase, Liver fibrosis

Part of:
- Co-exposure to microplastics and cadmium leading to progression from NAFLD to liver tumorigenesis (AOP 638)